Tectoridin
KEGG compound C10533
Also called: Shekanin

Properties
  Formula: C22H22O11
  Exact mass: 462.1162
  Mol weight: 462.40

Classification
  Lipids > PK  Polyketides > PK12 Flavonoids > PK1205 Isoflavonoids
  Phytochemical compounds > Flavonoids > Isoflavonoids > Isoflavones
  Glycosides > O-glycosides > Flavonoid glycosides > Isoflavones

Cross-references
  CAS: 611-40-5
  PubChem: 12716
  ChEBI: 9428
  LIPIDMAPS: LMPK12050372
  KNApSAcK: C00002576
  J-GLOBAL: J91.432K
